AGER
Organism: Homo sapiens
Protein name: Advanced glycation end product-specific receptor

Ligands in cell-cell communication lists:
HMGB1 (High mobility group protein B1): listed by CellTalkDB, Cellinker (via LIANA), ConnectomeDB2025, LIANA consensus, NicheNet v1, NicheNet v2, Qiao 2014; inferred from the human pair; predicted; PMID 32296583, 7592757
S100A8 (Protein S100-A8): listed by CellTalkDB, Cellinker (via LIANA), ConnectomeDB2025, LIANA consensus, NicheNet v2; inferred from the human pair; PMID 28504650
S100A9 (Protein S100-A9): listed by CellTalkDB, Cellinker (via LIANA), ConnectomeDB2025, LIANA consensus, NicheNet v2; inferred from the human pair; PMID 28504650
S100B (Protein S100-B): listed by CellTalkDB, ConnectomeDB2025, LIANA consensus, NicheNet v2; PMID 20192808, 23729438, 25945582
APP (Amyloid-beta precursor protein): listed by CellTalkDB, ConnectomeDB2025, LIANA consensus; PMID 26758977, 8751438
HAPLN1 (Hyaluronan and proteoglycan link protein 1): listed by Cellinker (via LIANA), LIANA consensus, NicheNet v2
LTF (Lactotransferrin): listed by Cellinker (via LIANA), LIANA consensus, NicheNet v2
MXRA5 (Matrix-remodeling-associated protein 5): listed by Cellinker (via LIANA), LIANA consensus, NicheNet v2
S100A1 (Protein S100-A1): listed by CellTalkDB, ConnectomeDB2025, LIANA consensus; PMID 20192808, 29444082
MPIG6B (Megakaryocyte and platelet inhibitory receptor G6b): listed by Cellinker (via LIANA), NicheNet v2
TTR (Transthyretin): listed by NicheNet v1, Qiao 2014; predicted
HDGFL3 (Hepatoma-derived growth factor-related protein 3): listed by Qiao 2014
ITGAX (Integrin alpha-X): listed by ConnectomeDB2025; PMID 14623906
ITGB2 (Integrin beta-2): listed by ConnectomeDB2025; PMID 14623906
S100A4 (Protein S100-A4): listed by ConnectomeDB2025; PMID 16948116
S100A7 (Protein S100-A7): listed by ConnectomeDB2025; PMID 22783409
SAA1 (Serum amyloid A-1 protein): listed by NicheNet v1; predicted